3-oxohexatriacontanoyl-CoA (cpd46754) in ModelSEED biochemistry

formula C57H100N7O18P3S, charge -4, mass 1296.434; SMILES CCCCCCCCCCCCCCCCCCCCCCCCCCCCCCCCCC(=O)CC(=O)SCCNC(=O)CCNC(=O)[C@H](O)C(C)(C)COP(=O)([O-])OP(=O)([O-])OC[C@H]1O[C@@H](n2cnc3c(N)ncnc32)[C@H](O)[C@@H]1OP(=O)([O-])[O-]; InChIKey ZNYSZTGBDULOOU-OEDQROETSA-J

MetaCyc CPD-22021

Formed in:
- H+ + Malonyl-CoA + tetratriacontanoyl-CoA <=> CoA + CO2 + 3-oxohexatriacontanoyl-CoA (rxn59759)
- NADP + (3R)-3-hydroxyhexatriacontanoyl-CoA <=> NADPH + H+ + 3-oxohexatriacontanoyl-CoA (rxn60522)